OTX2: pathway-derived functional interactions
Reactome functional interaction network. Organism: Homo sapiens.

OTX2 inhibits (-) and is acted on by [activation, inhibition] SOX2, ZEB2.
OTX2 is acted on by [expression control] NANOG, TCF12.